SynGO synapse annotation of Akap1
GO-CAM causal activity model. Organism: Rattus norvegicus.
Rationale: "The distribution of D-AKAP1 at the postsynaptic NMJ and the adjacent muscle is similar to that of RIα, although there is no codistribution at the presynaptic region between these two labels (fig. (fig.3a).3a). D-AKAP1 is expressed in both NMJ and intercostal muscle. D-AKAP1 codistribution with cytochrome c (mitochondrial marker) is significant (fig. (fig.3a),3a)". Experimental description: "Sprague-Dawley male rats weighing 100 g (about 4 weeks old) were anesthetized"

Annotated activities:
1. activity of Akap1 [confocal microscopy, immunodetection assay: PMID 11716788]
   occurs in: postsynaptic specialization, intracellular component (part of neuromuscular junction) [PMID 11716788]

Gene products: Akap1